A compound

Properties
* Formula: C22H18O11
* Exact mass: 458.0849
* Mol weight: 458.37

Pathways
* AMPK signaling pathway (map04152)

Classification
* Lipids > PK  Polyketides > PK12 Flavonoids > PK1203 Proanthocyanidins
* Phytochemical compounds > Flavonoids > Flavonoids > Flavan 3-ols
* Dietary phytochemicals [br08012.html] > Flavonoids

The compound described above: Epigallocatechin gallate
KEGG compound C09731
Also called: (-)-Epigallocatechin-3-O-gallate

Cross-references
* CAS: 989-51-5
* PubChem: 11919
* ChEBI: 4806
* LIPIDMAPS: LMPK12030005
* KNApSAcK: C00000958
* PDB-CCD: KDH[PDBj]
* NIKKAJI: J134.058A
